Relations of Homo sapiens NARS2 in Comparative Toxicogenomics Database, through Pathway Commons
This database curates links between chemicals and genes. Its gene-to-gene pairs are inferred by rule, often only because both genes are linked to the same chemical, so the cited papers may not show a direct effect.

NARS2 is affected by (-)-epigallocatechin 3-gallate [PMID 22079256]; 2-methylcholine [PMID 21179406]; Arsenic [PMID 25304211]; Bisphenol B [PMID 34186270]; CGP 52608 [PMID 28238834]; Resveratrol [PMID 23557933]; aflatoxin B1 [PMID 27153756]; all-trans-retinoic acid [PMID 33167477]; beauvericin [PMID 32407736]; benzo[a]pyrene [PMID 20064835]; bisphenol A [PMID 34186270]; carbamazepine [PMID 25979313]; cobalt dichloride [PMID 19320972]; copper(II) sulfate [PMID 19549813]; cyclosporin A [PMID 25562108]; doxorubicin [PMID 29803840]; enniatin [PMID 32407736]; ethyl methanesulfonate [PMID 23649840]; formaldehyde [PMID 23649840]; lipopolysaccharide [PMID 31059760]; methyl methanesulfonate [PMID 23649840]; paracetamol [PMID 22230336, 25704631, 31059760, 33387578]; perfluorooctanoic acid [PMID 26879310]; potassium chromate [PMID 22079256]; sunitinib [PMID 31533062].
NARS2 is affected by temozolomide [PMID 31758290]; valproic acid [PMID 17963808, 25979313].
NARS2 is in a complex with RORA.